Organism: Homo sapiens
Source: UniProt tissue, tissue

Members (3):
- CILK1, LRRC26, LZTS1

Category: Many cancer cell lines